CPD-409 (cpd24466) in ModelSEED biochemistry

formula C4H7O4R, charge 0; SMILES *C(=O)OC(CO)CO

Synonyms: a 2-MAG; a 2-glyceride; a 2-monoglyceride

MetaCyc CPD-409

Formed in:
- 2 1,2-Diacyl-sn-glycerol <=> CPD-409 + Triacylglycerols (rxn22841, EC 2.3.1.-)
- H2O + Diacylglycerides <=> CPD-409 + Fatty-Acids (rxn23711, EC 3.1.1.-)
- H2O + 1,2-Diacyl-sn-glycerol <=> CPD-409 + Fatty-Acids (rxn45336, EC 3.1.1.34)
Consumed in:
- ACYL-COA + CPD-409 <=> CoA + 1,2-Diacyl-sn-glycerol (rxn17383, EC 2.3.1.22)
- H2O + CPD-409 <=> Glycerol + Fatty-Acids (rxn22905, EC 3.1.1.-)
- CPD-409 <=> CPD-504 (rxn23712)